EC 1.2.3.15: (methyl)glyoxal oxidase

Class: Oxidoreductases (EC 1.-.-.-) > Acting on the aldehyde or oxo group of donors (EC 1.2.-.-) > With oxygen as acceptor (EC 1.2.3.-)
Reaction catalysed:
- glyoxal + O2 + H2O = glyoxylate + H2O2 + H(+)
- methylglyoxal + O2 + H2O = pyruvate + H2O2 + H(+)
Rhea reactions: glyoxal + O2 + H2O = glyoxylate + H2O2 + H(+) (RHEA:33439); methylglyoxal + O2 + H2O = pyruvate + H2O2 + H(+) (RHEA:49636)
Comments:
- The enzyme, originally characterized from the white rot fungus Phanerochaete chrysosporium, utilizes a free radical-coupled copper complex for catalysis.

Swiss-Prot proteins (1 in 1 organisms):
- Phanerodontia chrysosporium (White-rot fungus) (Sporotrichum pruinosum): GLX (Q01772)
